EC 3.4.21.B48: kumamolysin (BRENDA) (part 2 of 2)
Reaction: specifically hydrolyzes Leu15-Tyr16 peptide bond in oxidized insulin B chain, additional cleavage at Phe25-Tyr26 at a considerably lower rate. Good cleavage of the Phe-I-(p-nitrophenylalanine) bond in synthetic peptides. The enzyme preferentially hydrolyzes peptides having an Ala or Pro residue at P2 position and prefers such charged amino acid residues as Glu or Arg at the P2' position. No cleavage: Asp-Pro-Ala-Lys-Phe-(p-nitrophenylalanine)-Arg-Leu

Protein in Weizmannia coagulans: studied in [Oda 2004]
Reaction and mechanism in Weizmannia coagulans: specifically hydrolyzes Leu15-Tyr16 peptide bond in oxidized insulin B chain, additional cleavage at Phe25-Tyr26 at a considerably lower rate. Good cleavage of the Phe-I-(p-nitrophenylalanine) bond in synthetic peptides. The enzyme preferentially hydrolyzes peptides having an Ala or Pro residue at P2 position and prefers such charged amino acid residues as Glu or Arg at the P2' position. No cleavage: Asp-Pro-Ala-Lys-Phe-(p-nitrophenylalanine)-Arg-Leu (the catalytic triad is formed by Glu78, Asp82, and Ser278) [Oda 2004]
Substrates and products in Weizmannia coagulans: Lys-Pro-Ile-Pro-Phe-(4-nitrophenyl)-Arg-Leu + H2O -> Lys-Pro-Ile-Pro-Phe + (4-nitrophenyl)-Arg-Leu [Oda 2004]; substrate specificity, overview, the enzyme prefers charged amino acid residues at P2' position [Oda 2004]
Inhibitors (-) in Weizmannia coagulans: Ac-Ile-Ala-Phe-CHO (synthetic aldehyde inhibitor, binds covalently to the active site, mechanism, overview) [Oda 2004]; Ac-Ile-Pro-Phe-CHO (synthetic aldehyde inhibitor, binds covalently to the active site, mechanism, overview) [Oda 2004]; no inhibition by pepstatin, tyrostatin, DAN or EPNP [Oda 2004]
Ki in Weizmannia coagulans: 0.0007 mM for Ac-Ile-Pro-Phe-CHO (pH 3.5, 22.4°C) [Oda 2004]; 0.0009 mM for Ac-Ile-Ala-Phe-CHO (pH 3.5, 22.4°C) [Oda 2004]
KM in Weizmannia coagulans: 0.041 mM for Lys-Pro-Ile-Pro-Phe-(4-nitrophenyl)-Arg-Leu (pH 3.5, 60°C) [Oda 2004]
kcat in Weizmannia coagulans: 176 s-1 for Lys-Pro-Ile-Pro-Phe-(4-nitrophenyl)-Arg-Leu (pH 3.5, 60°C) [Oda 2004]
Specific activity in Weizmannia coagulans: 6600 µmol/min/mg (purified recombinant wild-type enzyme) [Oda 2004]
Post-translational modification in Weizmannia coagulans: proteolytic modification (the enzyme needs to cleaved in to the mature enzyme and the N-terminal prepropeptide, autocatalytic cleavage) [Oda 2004]
Variants in Weizmannia coagulans: D164A (site-directed mutagenesis, no autoactivation of the proform, inactive mutant) [Oda 2004]; D316A (site-directed mutagenesis, autoactivation similar to the wild-type enzyme, 3% of wild-type enzyme activity) [Oda 2004]; D82A (site-directed mutagenesis, no autoactivation of the proform, inactive mutant) [Oda 2004]; E78A (site-directed mutagenesis, no autoactivation of the proform, inactive mutant) [Oda 2004]; S278A (site-directed mutagenesis, no autoactivation of the proform, inactive mutant) [Oda 2004]
Subunits in Weizmannia coagulans: x * 41000, native wild-type enzyme, x * 43000, active recombinant wild-type enzyme, SDS-PAGE, x * 45000, inactive, processed recombinant wild-type enzyme, SDS-PAGE, x * 64000, inactive recombinant precursor enzyme, SDS-PAGE [Oda 2004]; the enzyme consists of an N-terminal prepropeptide and the mature enzyme part [Oda 2004]
Molecular weight in Weizmannia coagulans: 41000 Da (x * 41000, native wild-type enzyme, x * 43000, active recombinant wild-type enzyme, SDS-PAGE, x * 45000, inactive, processed recombinant wild-type enzyme, SDS-PAGE, x * 64000, inactive recombinant precursor enzyme, SDS-PAGE) [Oda 2004]; 43000 Da (x * 41000, native wild-type enzyme, x * 43000, active recombinant wild-type enzyme, SDS-PAGE, x * 45000, inactive, processed recombinant wild-type enzyme, SDS-PAGE, x * 64000, inactive recombinant precursor enzyme, SDS-PAGE) [Oda 2004]; 45000 Da (x * 41000, native wild-type enzyme, x * 43000, active recombinant wild-type enzyme, SDS-PAGE, x * 45000, inactive, processed recombinant wild-type enzyme, SDS-PAGE, x * 64000, inactive recombinant precursor enzyme, SDS-PAGE) [Oda 2004]; 64000 Da (x * 41000, native wild-type enzyme, x * 43000, active recombinant wild-type enzyme, SDS-PAGE, x * 45000, inactive, processed recombinant wild-type enzyme, SDS-PAGE, x * 64000, inactive recombinant precursor enzyme, SDS-PAGE) [Oda 2004]
pH optimum in Weizmannia coagulans: 3 [Oda 2004]
Temperature optimum in Weizmannia coagulans: 70 °C [Oda 2004]
pI in Weizmannia coagulans: 3.5 [Oda 2004]
Crystal structure in Weizmannia coagulans: enzyme in complex with inhibitors Ac-Ile-Ala-Phe-CHO and Ac-Ile-Pro-Phe-CHO, X-ray diffraction structure analysis at 1.4 A resolution [Oda 2004]
Cloning in Weizmannia coagulans: expression of wild-type and mutant enzymes in Escherichia coli strain JM109 [Oda 2004]
Names used in Weizmannia coagulans: J-4 serine-carboxyl proteinase [Oda 2004]; KSCP [Oda 2004]; kumamolisin serine-carboxyl proteinase [Oda 2004]; the enzyme belongs to peptidase family 53 [Oda 2004]

Protein in Alicyclobacillus acidocaldarius: studied in [Catara 2006]
Substrates and products in Alicyclobacillus acidocaldarius: Azocoll + H2O -> ? [Catara 2006]; bovine alpha-globulin + H2O -> ? [Catara 2006]; Bovine insulin B-chain + H2O -> ? [Catara 2006]; Collagen + H2O -> ? [Catara 2006]; haemoglobin + H2O -> ? [Catara 2006]; high-powder azure + H2O -> ? [Catara 2006]
Subunits in Alicyclobacillus acidocaldarius: monomer (1 * 45000) [Catara 2006]
Molecular weight in Alicyclobacillus acidocaldarius: 45000 Da (1 * 45000) [Catara 2006]
pH optimum in Alicyclobacillus acidocaldarius: 2 [Catara 2006]
pH range in Alicyclobacillus acidocaldarius: 1-4 [Catara 2006]
Temperature optimum in Alicyclobacillus acidocaldarius: 60 °C [Catara 2006]
Temperature range in Alicyclobacillus acidocaldarius: 5-70 °C [Catara 2006]
Thermal stability in Alicyclobacillus acidocaldarius: 80 °C (remains stable at 80°C for 10 h at pH 2.0) [Catara 2006]
Application in Alicyclobacillus acidocaldarius: biotechnology (attractive candidate for industrial-scale biopeptide production under thermoacidophilic conditions) [Catara 2006]
Names used in Alicyclobacillus acidocaldarius: kumamolisin-ac [Catara 2006]; kumamolisin-like proteae [Catara 2006]

Protein in Bacillus novosp. MN-32: MN-32 [Oda 2000, Oyama 2002, Murao 1993, Comellas-Bigler 2004]; studied in [Fujimoto 2006, Oda 2004]
Substrates and products in Bacillus novosp. MN-32: Ala-Pro-Ala-Lys-Phe-(p-nitrophenylalanine)-Arg-Leu + H2O -> Ala-Pro-Ala-Lys-Phe + (p-nitrophenylalanine)-Arg-Leu [Oda 2000]; Leu-Pro-Ala-Lys-Phe-(p-nitrophenylalanine)-Arg-Leu + H2O -> Leu-Pro-Ala-Lys-Phe + (p-nitrophenylalanine)-Arg-Leu [Oda 2000]; Lys-Pro-Ala-Lys-Phe-(p-nitrophenylalanine)-Arg-Leu + H2O -> Lys-Pro-Ala-Lys-Phe + (p-nitrophenylalanine)-Arg-Leu [Oda 2000]; the enzyme preferentially hydrolyzes peptides having an Ala or Pro residue at P2 position and prefers such charged amino acid residues as Glu or Arg at the P2' position. No cleavage: Asp-Pro-Ala-Lys-Phe-(p-nitrophenylalanine)-Arg-Leu [Oda 2000]; Ser-Pro-Ala-Lys-Phe-(p-nitrophenylalanine)-Arg-Leu + H2O -> Ser-Pro-Ala-Lys-Phe + (p-nitrophenylalanine)-Arg-Leu [Oda 2000]; casein + H2O -> ? [Murao 1993]; Oxidized insulin B-chain + H2O -> ? (specifically hydrolyzes Leu15-Tyr16 peptide bond in oxidized insulin B-chain, additional cleavage at Phe25-Tyr26 at a considerably lower rate) [Murao 1993]; Lys-Pro-Ile-Ala-Phe-(4-nitro)Phe-Arg-Leu + H2O -> Lys-Pro-Ile-Ala-Phe + Nph-Arg-Leu [Comellas-Bigler 2004]

Protein in Bacillus sp. (in: Bacteria): kscP (Q8RR56) (MN-32) [Comellas-Bigler 2002]; kscP (Q8RR56) [Yao 2013]
Function in Bacillus sp. (in: Bacteria): evolution (kumamolisin belongs to the family of serine-carboxyl peptidases, i.e. sedolisins) [Yao 2013]; one of the reasons for sedolisins to use an aspartate as a catalyst (e.g., Asp164 in kumamolisin) instead of asparagine (the oxyanion-hole residue in classical serine peptidase) might be due in part to the requirement for the creation of a built-in switch that delays the self-activation until secretion into acidic medium. The X-ray structure of the S278A pro-kumamolisin mutant is used to generate the model for the wild-type pro-kumamolisin through a manual change of Ala278 to Ser278 [Yao 2013]
Post-translational modification in Bacillus sp. (in: Bacteria): proteolytic modification (the enzyme performs autoactivation, autocatalytic process of pro-kumamolisin activation, the protonation of Asp164 triggers conformational changes and generates the functional active site for autocatalysis, mechanism of acylation for autocatalytic cleavage of prodomain, molecular dynamics and quantum mechanical/molecular mechanical free-energy simulations, overview) [Yao 2013]
Variants in Bacillus sp. (in: Bacteria): S278A (an inactive pro-kumamolisin mutant, the catalytic domain of the mutant exhibits a virtually identical structure compared to the active enzyme) [Yao 2013]
Crystal structure in Bacillus sp. (in: Bacteria): crystal structure analysis [Yao 2013]
Names used in Bacillus sp. (in: Bacteria): kumamolisin [Yao 2013]

Protein in Homo sapiens: studied in [Xu 2010]
Inhibitors (-) in Homo sapiens: N-acetyl-Ile-Pro-Phe-al [Xu 2010]
Variants in Homo sapiens: D164 (the mutant shows about 1.3% activity compared to the wild type enzyme) [Xu 2010]; D164A (inactive) [Xu 2010]
Names used in Homo sapiens: kumamolisin-AS [Xu 2010]

Protein in Alicyclobacillus sendaiensis NTAP-1: gene scpA [Okubo 2006]
Substrates and products in Alicyclobacillus sendaiensis NTAP-1: Benzyloxycarbonyl-L-Ala-L-Ala-L-Leu 4-nitroanilide + H2O -> ? [Okubo 2006]; IQF peptide + H2O -> ? (IQF fluorogenic peptide substrates) [Okubo 2006]

Protein in Weizmannia coagulans J-4: studied in [Oda 2004]
Substrates and products in Weizmannia coagulans J-4: Lys-Pro-Ile-Pro-Phe-(4-nitrophenyl)-Arg-Leu + H2O -> Lys-Pro-Ile-Pro-Phe + (4-nitrophenyl)-Arg-Leu [Oda 2004]; substrate specificity, overview, the enzyme prefers charged amino acid residues at P2' position [Oda 2004]

Protein in Bacillus sp. (in: Bacteria) MN-32: kscP (Q8RR56) (MN-32) [Comellas-Bigler 2002]; kscP (Q8RR56) [Yao 2013]

References:
[Oda 2000] Oda, K.; Ogasawara, S.; Oyama, H.; Dunn, B.M. Subsite preferences of pepstatin-insensitive carboxyl proteinases from prokaryotes: kumamolysin, a thermostable pepstatin-insensitive carboxyl proteinase (2000), J. Biochem., 128, 499-507.
[Oyama 2002] Oyama, H.; Hamada, T.; Ogasawara, S.; Uchida, K.; Murao, S.; Beyer, B.B.; Dunn, B.M.; Oda, K. A CLN2-related and thermostable serine-carboxyl proteinase, kumamolysin: cloning, expression, and identification of catalytic serine residue (2002), J. Biochem., 131, 757-765.
[Murao 1993] Murao, S.; Ohkuni, K.; Nagao, M.; Hirayama, K.; Fukuhara, K.; Oda, K.; Oyama, H.; Shin, T. Purification and characterization of kumamolysin, a novel thermostable pepstatin-insensitive carboxyl proteinase from Bacillus novosp. MN-32 (1993), J. Biol. Chem., 268, 349-355.
[Comellas-Bigler 2002] Comellas-Bigler, M.; Fuentes-Prior, P.; Maskos, K.; Huber, R.; Oyama, H.; Uchida, K.; Dunn, B.M.; Oda, K.; Bode, W. The 1.4 A crystal structure of kumamolysin: a thermostable serine-carboxyl-type proteinase (2002), Structure, 10, 865-876.
[Comellas-Bigler 2004] Comellas-Bigler, M.; Maskos, K.; Huber, R.; Oyama, H.; Oda, K.; Bode, W. 1.2 A Crystal structure of the serine carboxyl proteinase pro-kumamolisin: structure of an intact pro-subtilase (2004), Structure, 12, 1313-1323.
[Fujimoto 2006] Fujimoto, Y.; Ikeuchi, H.; Tada, T.; Oyama, H.; Oda, K.; Kunugi, S. Synergetic effects of pressure and chemical denaturant on protein unfolding: stability of a serine-type carboxyl protease, kumamolisin (2006), Biochim. Biophys. Acta, 1764, 364-371.
[Okubo 2006] Okubo, A.; Li, M.; Ashida, M.; Oyama, H.; Gustchina, A.; Oda, K.; Dunn, B.M.; Wlodawer, A.; Nakayama, T. Processing, catalytic activity and crystal structures of kumamolisin-As with an engineered active site (2006), FEBS J., 273, 2563-2576.
[Oda 2004] Oda, K. Kumamolisin (2004), Handbook of proteolytic enzymes (Barrett, A. J. , Rawlings, N. D. , Woessner, J. F. , eds. ) Academic Press, 2nd Ed., 1889-1891.
[Catara 2006] Catara, G.; Fiume, I.; Iuliano, F.; Maria, G.; Ruggiero, G.; Palmieri, G.; Capasso, A.; Rossi, M. A new kumamolisin-like protease from Alicyclobacillus acidocaldarius: an enzyme active under extreme acidic conditions (2006), Biocatal. Biotransform., 24, 358-370.
[Xu 2010] Xu, Q.; Li, L.; Guo, H. Understanding the mechanism of deacylation reaction catalyzed by the serine carboxyl peptidase kumamolisin-As: insights from QM/MM free energy simulations (2010), J. Phys. Chem. B, 114, 10594-10600.
[Yao 2013] Yao, J.; Wlodawer, A.; Guo, H. Understanding the autocatalytic process of pro-kumamolisin activation from molecular dynamics and quantum mechanical/molecular mechanical (QM/MM) free-energy simulations (2013), Chem. Eur. J., 19, 10849-10852.